MNXR99116: Fatty-acyl-ACP hydrolase

Reaction: (9Z,12Z)-octadecadienoate + acyl carrier protein = Linoleoyl-[acyl-carrier protein] + H2O
Not balanced or not checked.
Compounds:
- (9Z,12Z)-octadecadienoate (MNXM1108069; chebi:30245), C18H31O2, charge -1, SMILES CCCCC/C=C\C/C=C\CCCCCCCC(=O)[O-]
- acyl carrier protein (named as in the source reaction)
- Linoleoyl-[acyl-carrier protein] (MNXM19075; chebi:80357), C18H31OS*, charge 0, SMILES [*]SC(=O)CCCCCCC/C=C\C/C=C\CCCCC
- H2O (WATER; mnx:WATER), H2O, charge 0, SMILES [H]O[H]

The same reaction in each source database:
- BiGG FA1821ACPH (Fatty-acyl-ACP hydrolase): Acyl carrier protein + H+ + Linoleic acid (all cis C18:2) n-6 = H2O H2O + Linoleic acid ACP (all cis)
